Text mining of the figure suggests these Homo sapiens genes: BCL2, ANGPT1, CDH1, CTSC, LOX, SEMA4D, PDK1, PFKFB3

Caption: The mechanisms through which melatonin inhibits hypoxia-induced tumor progression. Melatonin inhibits the survival of hypoxic cancer cells by (1) up-regulating and activating the apoptotic factors, (2) down-regulating and inactivating anti-apoptotic factors [B-cell lymphoma 2 (Bcl-2) and B-cell lymphoma-extra large (Bcl-xL)], (3) blocking the cell cycle by up-regulating p21/WAF1 and p53, and (4) inhibiting carbonic anhydrase IX (CA IX) expression and activity and cAMP-related pathways to make an unsuitable environmental pH. Melatonin inhibits hypoxia-induced angiogenesis by (1) suppressing the activity of vascular endothelial growth factor (VEGF), angiopoietin-2 (Ang-2), stromal-derived factor 1 (SDF-1), matrix metalloproteinase-2 and -9 (MMP-2 and -9), angiopoietin-1 and -2 (ANGPT-1 and -2), (2) inhibiting the expression of lipoxygenase (LOX) via interacting with RZR/RORα nuclear receptor, and (3) blocking the hypoxia-induced tumor-associated macrophages (TAMs) and membrane-type 1 matrix metalloproteinase (MT1-MMP) activity and subsequently reducing Semaphorin-4D (Sema4D). Melatonin inhibits the hypoxia-induced invasion and migration of cancer cells by (1) decreasing levels of proteases including Cathepsin C (CTSC), MMP-2, MMP-9, MT1-MMP, and urokinase-type plasminogen activator (uPA), (2) up-regulating the adhesion proteins, such as integrin and E-cadherin, (3) suppressing oxidative-stress-induced detachment of cancer cells via overexpression of the β1 integrin and down-regulation of ROS-αvβ3 integrin-FAK/Pyk2 (focal adhesion kinase/proline-rich tyrosine kinase 2) signaling pathway, and (4) blocking hypoxia-induced microtubule organization and rearrangement via blocking the Rho-kinase 1 (ROCK1) signaling pathway. Melatonin disturbs hypoxia-induced cancer cell metabolism by (1) reducing reactive oxygen species (ROS) and down-regulating hypoxia-inducible factor-1 (HIF-1), VEGF and glycolysis-related enzymes such as glucose transporter 1 (GLUT1) and progestins activate 6-phosphofructo-2-kinase/fructose-2,6-bisphosphatase 3 (PFKFB3), and (2) competing with glucose in binding to GLUT1, and 3) inhibition of 3-phosphoinositide-dependent protein kinase 1 (PDK-1) signaling pathway.
Paper: Melatonin as a Therapeutic Agent for the Inhibition of Hypoxia-Induced Tumor Progression: A Description of Possible Mechanisms Involved. Sepideh Bastani, et al. Int J Mol Sci. 2021 Oct;22(19):10874. PMC8509383, F2
Pathway figure: Melatonin as a Therapeutic Agent for the Inhibition of Hypoxia-Induced Tumor Progression: A Description of Possible Mechanisms Involved
